Pathway figure: The more important lipids and metabolites associated with GVHD may indicate the main compensatory metabolic pathways modulated in hematopoietic cells pre-transplant
Paper: A Preliminary Investigation towards the Risk Stratification of Allogeneic Stem Cell Recipients with Respect to the Potential for Development of GVHD via Their Pre-Transplant Plasma Lipid and Metabolic Signature. Daniel Contaifer, et al. Cancers (Basel). 2019 Aug;11(8):1051. PMC6721383, F3

Caption: The more important lipids and metabolites associated with GVHD may indicate the main compensatory metabolic pathways modulated in hematopoietic cells pre-transplant. (A) Phospholipids metabolism are affected suggesting Phospholipase C activity to produce diacylglycerols (DAGs), and diacylglycerol lipase and monoacylglycerol lipase activity to produce monoacylglycerols (MAGs) and free fatty acids (FFA), respectively. Predominance of monounsaturated (MUFA) and polyunsaturated (PUFA) free fatty acids are result of increased fatty acyl-CoA desaturases activity, increasing the anticancer activity of ω-3 fatty acids. This metabolic pathway is linked to elevated levels of the reduced form of nicotinamide adenine dinucleotide (NADH), produced in the tri-carboxylic acid cycle (TCA), and important on desaturases activity. (B) Glucose uptake is increased due to increased energy demands in hematopoietic cells, and increased aerobic glycolysis with increased NADH, providing NADH for the electron transport chain and resulting in reactive oxygen species (ROS). (C) Oxidative stress compensation is achieved by activation of cysteine-glutathione pathway, and antioxidant action. Exacerbation of these mechanism leads to depletion of cysteine and glutathione, causing increased 2-aminobutyric acid-ophtalmate compensatory pathway activation originated from amino acids metabolism.
